Organism: Homo sapiens

Regulation collected from pathway and interaction resources:
Binding partners, no direction known: AP1M1 [HuRI, IntAct; PMID 25416956, 32296183]; ARMC7 [HuRI, IntAct; PMID 25416956, 32296183]; ATPAF2 [HINT, IntAct; PMID 25910212, 25416956]; BCAS2 [HINT, IntAct; PMID 33961781, 25416956]; BYSL [HuRI, InnateDB, IntAct; PMID 25416956, 32296183]; CBX8 [HuRI, IntAct; PMID 25416956, 32296183]; CCDC185 [HuRI, IntAct; PMID 25416956, 32296183]; CCHCR1 [HINT, HuRI, IntAct; PMID 33961781, 25416956, 32296183]; CFAP206 [HuRI, IntAct; PMID 25416956, 32296183]; CREB5 [HuRI, IntAct; PMID 25416956, 32296183]; CYCS [HINT, IntAct; PMID 25910212, 25416956]; DMRT3 [HuRI, IntAct; PMID 25416956, 32296183]; DOCK2 [HuRI, IntAct; PMID 25416956, 32296183]; FAM90A1 [HuRI, IntAct; PMID 25416956, 32296183]; FARS2 [HuRI, IntAct; PMID 25416956, 32296183]; HGS [HINT, IntAct; PMID 26871637, 25416956]; JOSD1 [HuRI, IntAct; PMID 25416956, 32296183]; KRT2 [HINT, HuRI, IntAct; PMID 25910212, 25416956, 32296183]; KRT4 [HuRI, IntAct; PMID 25416956, 31515488, 32296183]; KRT5 [HuRI, IntAct; PMID 25416956, 32296183]; KRT6A [HINT, HuRI, IntAct; PMID 25910212, 26871637, 25416956, 32296183]; KRT6C [HuRI, IntAct; PMID 25416956, 32296183]; KRT71 [HuRI, IntAct; PMID 25416956, 32296183]; KRT8 [HuRI, IntAct; PMID 25416956, 32296183]; KRT81 [HuRI, IntAct; PMID 25416956, 32296183]; LAGE3 [HuRI, IntAct; PMID 25416956, 32296183]; LENG1 [HuRI, IntAct; PMID 25416956, 32296183]; METTL17 [HINT, IntAct; PMID 26871637, 25416956, 29892012]; NDEL1 [HINT, IntAct; PMID 33961781, 25416956]; PIMREG [HINT, IntAct; PMID 26871637, 25416956]
Binding partners, no direction known: PRKAB2 [HuRI, IntAct; PMID 25416956, 32296183]; PRPF31 [HINT, IntAct; PMID 25910212, 25416956]; RWDD2B [HuRI, IntAct; PMID 25416956, 32296183]; SH2D4A [HuRI, IntAct; PMID 25416956, 32296183]; SHC3 [HuRI, IntAct; PMID 25416956, 32296183]; SMARCE1 [HuRI, IntAct; PMID 25416956, 32296183]; TEAD4 [HINT, HuRI, IntAct; PMID 26871637, 32296183]; TLE5 [HuRI, InnateDB; PMID 25416956]; TRAF4 [HINT, HuRI, IntAct; PMID 33961781, 25416956, 32296183]; TXLNA [HINT, HuRI, IntAct; PMID 33961781, 25416956, 32296183]; USP2 [HuRI, IntAct; PMID 25416956, 32296183]; ZBTB16 [HINT, HuRI, IntAct; PMID 26871637, 25416956, 32296183]; ZFP2 [HuRI, IntAct; PMID 25416956, 32296183]; ZGPAT [HINT, IntAct; PMID 26871637, 25416956]; ZNF202 [HuRI, IntAct; PMID 25416956, 32296183]; ZNF250 [HuRI, IntAct; PMID 25416956, 32296183]; ZNF417 [HuRI, IntAct; PMID 25416956, 32296183]; ZNF446 [HuRI, IntAct; PMID 25416956, 32296183]; ZNF581 [HuRI, IntAct; PMID 25416956, 32296183]; ZNF587 [HuRI, IntAct; PMID 25416956, 32296183]; ZNF844 [HuRI, IntAct; PMID 25416956, 32296183]

Intercellular roles and location: intracellular

Target: KRT40
Identifier: Q6A162
Protein name: Keratin, type I cytoskeletal 40